# complement factor B
Class: enzyme
Family: S1: Chymotrypsin
Genes: human CFB; mouse Cfb; rat Cfb

Ligands:
- Approved drug: iptacopan (inhibitor, inhibition; pIC50 7.9; human; PMID 32073845)
- Approved drug: lanoracopan (inhibitor, inhibition; pIC50 5.9; human)
- ciprocopan (inhibitor, inhibition; pIC50 7.7; human)
- compound 51 [PMID: 19743866] (inhibitor, inhibition; pIC50 6.6; human; PMID 19743866)